NSRP1: pathway-derived functional interactions
Reactome functional interaction network. Organism: Homo sapiens.

- NSRP1 acts on [catalysis, shared input] CACTIN, DDX41, DHX8, FAM32A, FAM50A, PRKRIP1, PRPF18, SDE2, SLU7, STEEP1.
- NSRP1 is acted on by [catalysis, same complex, shared input] ACIN1, ALYREF, AQR, BCAS2, BUD31, CCDC12, CDC40, CDC5L, CHERP, CRNKL1, CTNNBL1, CWC15, CWC22, DDX39B, DDX46, DDX5, DHX15, EFTUD2, EIF4A3, FUS, GTF2F1, GTF2F2, HNRNPA1, HNRNPA2B1, HNRNPA3, HNRNPC, HNRNPD, HNRNPF, HNRNPH1, HNRNPH2, HNRNPK, HNRNPL, HNRNPM, HNRNPR, HNRNPU, HSPA8, ISY1, MTREX, NCBP1, NCBP2, PCBP1, PCBP2, PHF5A, PLRG1, PNN, POLR2A, POLR2B, POLR2C, POLR2D, POLR2E, POLR2F, POLR2G, POLR2H, POLR2I, POLR2J, POLR2K, POLR2L, PPIE, PPIL1, PPIL2, PPIL3, PQBP1, PRCC, PRPF19, PRPF8, PTBP1, PUF60, RBM10, RBM17, RBM22, RBMX, RNPS1, SAP18, SMNDC1, SNRNP200, SNRNP40, SNRPA1, SNRPB, SNRPB2, SNRPD1, SNRPD2, SNRPD3, SNRPE, SNRPF, SNRPG, SNRPN, SNW1, SRRM1, SRRM2, SRRT, SRSF1, SRSF10, SRSF11, SRSF12, SRSF2, SRSF3, SRSF4, SRSF5, SRSF6, SRSF7, SRSF8, SRSF9, TRA2B, U2SURP, WBP11, XAB2, YBX1, ZNF830.
- NSRP1 is acted on by [catalysis, shared input] BUD13, CWC27, DDX42, DHX16, GPKOW, MFAP1, RBMX2, RNF113A, SF3A1, SF3A2, SF3A3, SF3B1, SF3B2, SF3B3, SF3B4, SF3B5, SF3B6, SNIP1.
- NSRP1 is functionally linked, without direction, to [same complex, shared input] CASC3, CWC25, DHX35, DHX38, GPATCH1, MAGOH, MAGOHB, PPIG, PPIL4, PPWD1, RBM8A, SYF2, UPF3B, WDR70, YJU2.